EC 5.1.3.17: heparosan-N-sulfate-glucuronate 5-epimerase (BRENDA) (part 2 of 2)
Reaction: heparosan-N-sulfate D-glucuronate = heparosan-N-sulfate L-iduronate

Subunits:
- RED-C5-epimerase is present in a dimeric/tetrameric form, in approximately a 2:1 ratio, and appears to be in a dynamic equilibrium; Bermanella marisrubri [Raedts 2013]
- the enzyme forms a dimer with two catalytic sites, each at a positively charged cleft in C-terminal alpha-helical domains binding one negatively charged hexasaccharide; Danio rerio [Qin 2015]
- the human epimerase is a 617-amino acid protein that consists of three domains, cytoplasmic comprising residues Met1-Lys11, transmembrane with Thr12-Trp28, and catalytic domain formed by Asn29-Asn617; Homo sapiens [Li 2010]
- x * 49905, calculation from nucleotide sequence; Bos taurus [Li 1997]
- x * 52000, liver, SDS-PAGE; Bos taurus [Campbell 1994]
- x * 68000, about, sequence calculation, x * 75000, recombinant FLAG-tagged enzyme mutant, SDS-PAGE; Lissachatina fulica [Mochizuki 2015]
- dimer or tetramer (x * 51914, sequence calculation, x * 52000, recombinant enzyme, SDS-PAGE); Bermanella marisrubri [Raedts 2013]
- homodimer (2 * 60600, recombinant enzyme, SDS-PAGE); Danio rerio [Qin 2015]
- monomer (1 * 54000, SDS-PAGE); Mus musculus [Malmström 1980]

Molecular weight:
- 125000 Da (recombinant enzyme, gel filtration); Danio rerio [Qin 2015]
- 49905 Da (x * 49905, calculation from nucleotide sequence); Bos taurus [Li 1997]
- 51914 Da (x * 51914, sequence calculation, x * 52000, recombinant enzyme, SDS-PAGE); Bermanella marisrubri [Raedts 2013]
- 52000 Da (x * 51914, sequence calculation, x * 52000, recombinant enzyme, SDS-PAGE); Bermanella marisrubri [Raedts 2013]
- 52000 Da (x * 52000, liver, SDS-PAGE); Bos taurus [Campbell 1994]
- 52000-56000 Da (gel filtration); Mus musculus [Malmström 1980]
- 54000 Da (1 * 54000, SDS-PAGE); Mus musculus [Malmström 1980]

pH optimum:
- 6 (recombinant FLAG-tagged enzyme mutant); Lissachatina fulica [Mochizuki 2015]
- 7 (assay at); Homo sapiens [Li 2010, Sheng 2012, Zhang 2015]
- 7-7.5; Bos taurus [Campbell 1994]

pH range:
- 5-7.5 (activity range, low activity below and above, recombinant FLAG-tagged enzyme mutant); Lissachatina fulica [Mochizuki 2015]
- 6.1-7.9 (pH 6.1: about 60% of maximal activity, pH 7.9: about 30% of maximal activity); Bos taurus [Campbell 1994]

Temperature optimum:
- 30 °C (assay at); Homo sapiens, Bermanella marisrubri [Sheng 2012, Raedts 2013]
- 37 °C (assay at); Homo sapiens, Danio rerio [Li 2010, Zhang 2015, Qin 2015]

Thermal stability:
- 37 °C (purified recombinant His-tagged enzyme, inactivation); Bermanella marisrubri [Raedts 2013]

Storage:
- 4°C, 10% glycerol, retains full activity for 1.5 years; Bos taurus [Campbell 1994]

Crystal structure:
- purified enzyme in apo-form and in complex with heparin hexasaccharide, both in a stable dimer conformation, hanging drop vapour diffusion method, mixing of 0.001 ml of 15-20 mg/ml protein in in 20 mM Tris, pH 8.0, 200 mM ammonium acetate, 1 mM dithiothreitol, and 1 mM EDTA, with 0.001 ml of 16% w/v PEG 3350, 0.1 M sodium citrate tribasic dihydrate, pH 5.6, and 2% v/v Tacsimate, pH 5.0 for the unlabeled enzyme and 16% w/v PEG 3350, 0.06 M citric acid, and 0.04 M Bis-Tris propane, pH 4.1, for the SeMet-labeled enzyme, a concentration of 5.0 mg/ml is used for the enzyme complex with heparin oligosaccharide at a molar ratio of 1:5, 20°C, 3 days, X-ray diffraction structure determination and analysis at 1.9-2.2 A resolution; Danio rerio [Qin 2015]

Cloning:
- cloned into a baculovirus expression vector and expressed in Sf9 insect cells; Bos taurus [Li 1997]
- DNA and amino acid sequence determination and analysis, sequence comparisons, phylogenetic tree, recombinant expression of soluble FLAG-tagged enzyme mutant lacking the transmembrane domain (N-terminal 33 amino acids) in insect cells using the baculovirus expression system; Lissachatina fulica [Mochizuki 2015]
- enzyme GLCE is ectopically re-expressed in morphologically different LNCaP and PC3 prostate cancer cells, quantitative real-time PCR enzyme expression analysis; Homo sapiens [Rosenberg 2014]
- expressed in U2020 cells; Homo sapiens [Grigorieva 2011]
- expression of wild-type and mutant enzymes in Escherichia coli strain DE3; Homo sapiens [Li 2010]
- gene glce, recombinant expression of enzyme mutant comprising residues Arg50-Asn585 as N-terminally His6-SUMO-tagged enzyme in Escherichia coli strain BL21(DE3), expression of N-terminally His6-SUMO-tagged SeMet-substituted Glce protein in Escherichia coli strain B834, expression of diverse enzyme point mutants; Danio rerio [Qin 2015]
- gene Hsepi; Mus musculus [Jia 2009]
- gene RED65_08024, design and synthesis of a synthetic based on hypothetical protein RED65_08024, codon optimized for the codon usage bias of Escherichia coli, expression of the recombinant His-tagged enzyme in Escherichia coli strain Rossetta(DE3)/pWUR537; Bermanella marisrubri [Raedts 2013]
- recombinant expression in Escherichia coli; Homo sapiens [Sheng 2012]
- recombinant full-length enzyme, expressed in insect Sf9 cells; Mus musculus [Li 2001]
- recombinant MBP-tagged enzyme in Escherichia coli strain Rosetta-gami B (DE3), coexpression with 2-O-sulfotransferase; Homo sapiens [Zhang 2015]

Purification:
- recombinant enzyme from Escherichia coli; Homo sapiens [Sheng 2012]
- recombinant His-tagged enzyme from Escherichia coli strain Rossetta(DE3)/pWUR537 by cobalt affinity chromatography; Bermanella marisrubri [Raedts 2013]
- recombinant His6-SUMO-tagged enzyme mutants from Escherichia coli strain BL21(DE3) by nickel affinity chromatography, dialysis, tag cleavage, another step of nickel affinity chromatography, and gel filtration of the eluate; Danio rerio [Qin 2015]
- recombinant wild-type and mutant enzymes from Escherichia coli strain DE3; Homo sapiens [Li 2010]

Application:
- analysis (assay procedure for heparosan-N-sulfate-glucuronate 5-epimerase, which is based on the use of a two-phase system for liquid scintillation counting); Bos taurus [Campbell 1983]
- diagnostics (GLCE upregulation plus expression pattern of a panel of six genes, discriminating morphologically different prostate cancer cell subtypes, is a potential marker of aggressive prostate cancer); Homo sapiens [Rosenberg 2014]
- medicine (in 82-84% of human breast tumors there is either downregulation or loss of D-glucuronyl C5-epimerase mRNA expression and significant decrease of the protein content. In 77% of cases, GLCE expression is decreased also in the normal-appearing tissue surrounding the tumor node but the protein amount is comparable to normal breast tissue); Homo sapiens [Grigorieva 2008]
- medicine (the anti-tumour effects associated with ectopic GLCE re-expression suggest that it may be a potential tumour-suppressor gene and a possible target for lung cancer diagnosis and treatment); Homo sapiens [Grigorieva 2011]
- medicine (the enzyme is a candidate molecular marker for advanced prostate cancer); Homo sapiens [Prudnikova 2013]
- synthesis (the enzyme, coexpressed with 2-O-sulfotransferase in bacteria, can be used for production of bioengineered heparin as a potential substitute for the animal-sourced anticoagulant drug); Homo sapiens [Zhang 2015]

Names used:
- C5-epi; Homo sapiens [Sheng 2012, Zhang 2015, Babu 2015]
- C5-epimerase; Danio rerio, Homo sapiens [Cadwallader 2007, Sheng 2012]
- D-glucuronyl C5-epimerase; Homo sapiens, Escherichia coli, Methanothermobacter thermautotrophicus, Bacillus cereus, Clostridium kluyveri, Methanocaldococcus jannaschii, Bacteroides sp., Vibrio cholerae serotype O1, Methanococcus voltae, Shigella boydii, Ruminococcus sp., Caldanaerobacter subterraneus subsp. tengcongensis, Methanothermobacter marburgensis, Thermococcus onnurineus, Photorhabdus laumondii subsp. laumondii, Campylobacter hominis, Nautilia profundicola, Bermanella marisrubri, Photorhabdus asymbiotica, Vibrio cholerae, Candidatus Korarchaeum cryptofilum, Methanocaldococcus fervens, Methanocaldococcus infernus, Methanocaldococcus vulcanius, Thermococcus sibiricus, Thermococcus barophilus, Candidatus Koribacter versatilis, Candidatus koribacter, Sanguibacter keddieii, Conexibacter woesei, Clostridium ljungdahlii, Danio rerio [Grigorieva 2011, Raedts 2011, Prudnikova 2013, Raedts 2013, Qin 2015, Rosenberg 2014]
- Glce; Danio rerio, Mus musculus, Homo sapiens [Ghiselli 2005b, Reijmers 2010, Grigorieva 2011, Prudnikova 2013, Zhang 2015, Qin 2015, Rosenberg 2014, Ushakov 2017]
- GlceA; Danio rerio [Cadwallader 2007]
- GlceB; Danio rerio [Cadwallader 2007]
- glucuronosyl C-5 epimerase; Oryctolagus cuniculus [Lopes 2006]
- glucuronyl C5-epimerase; Mus musculus, Drosophila melanogaster [Jia 2009, Reijmers 2010, Dejima 2013]
- heparan sulfate C-5 epimerase; Homo sapiens [Babu 2015]
- Heparan sulfate C5-epimerase; Mus musculus, Homo sapiens [Feyerabend 2006, Li 2010]
- heparosan-glucuronate 5-epimerase; Lissachatina fulica [Mochizuki 2015]
- HG-5epi; Lissachatina fulica [Mochizuki 2015]
- HNSG-5epi; Lissachatina fulica [Mochizuki 2015]
- HS C5-epimerase; Homo sapiens [Li 2010, Zhang 2015]
- HS glucuronyl C5-epimerase; Mus musculus [Feyerabend 2006]
- Hsepi; Oryctolagus cuniculus, Mus musculus [Lopes 2006, Feyerabend 2006, Jia 2009]
- RED-C5-epimerase; Bermanella marisrubri [Raedts 2013]

References:
[Campbell 1983] Campbell, P.; Feingold, D.S.; Jensen, J.W.; Malmström, A.; Roden, L. New assay for uronosyl 5-epimerase (1983), Anal. Biochem., 131, 146-152.
[Malmström 1980] Malmström, A.; Roden, L.; Feingold, D.S.; Jacobsson, I.; Bäckström, G.; Lindahl, U. Biosynthesis of heparin. Partial purification of the uronosyl C-5 epimerase (1980), J. Biol. Chem., 255, 3878-3883.
[Campbell 1994] Campbell, P.; Hannesson, H.H.; Sandbäck, D.; Roden, L.; Lindahl, U.; Li, J. Biosynthesis of heparin/heparan sulfate. Purification of the D-glucuronyl C-5 epimerase from bovine liver (1994), J. Biol. Chem., 269, 26953-26958.
[Li 1997] Li, J.; Hagner-McWhirter, A.; Kjellen, L.; Palgi, J.; Jalkanen, M.; Lindahl, U. Biosynthesis of heparin/heparan sulfate. cDNA cloning and expression of D-glucuronyl C5-epimerase from bovine lung (1997), J. Biol. Chem., 272, 28158-28163.
[Li 2001] Li, J.P.; Gong, F.; El Darwish, K.; Jalkanen, M.; Lindahl, U. Characterization of the D-glucuronyl C5-epimerase involved in the biosynthesis of heparin and heparan sulfate (2001), J. Biol. Chem., 276, 20069-20077.
[Ghiselli 2005b] Ghiselli, G.; Farber, S.A. D-Glucuronyl C5-epimerase acts in dorso-ventral axis formation in zebrafish (2005), BMC Dev. Biol., 5, 19.
[Lopes 2006] Lopes, C.C.; Toma, L.; Pinhal, M.A.; Porcionatto, M.A.; Sogayar, M.C.; Dietrich, C.P.; Nader, H.B. EJ-ras oncogene transfection of endothelial cells upregulates the expression of syndecan-4 and downregulates heparan sulfate sulfotransferases and epimerase (2006), Biochimie, 88, 1493-1504.
[Cadwallader 2007] Cadwallader, A.B.; Yost, H.J. Combinatorial expression patterns of heparan sulfate sulfotransferases in zebrafish: III. 2-O-sulfotransferase and C5-epimerases (2007), Dev. Dyn., 236, 581-586.
[Feyerabend 2006] Feyerabend, T.B.; Li, J.; Lindahl, U.; Rodewald, H. Heparan sulfate C5-epimerase is essential for heparin biosynthesis in mast cells (2006), Nat. Chem. Biol., 2, 195-196.
[Grigorieva 2008] Grigorieva, E.; Eshchenko, T.; Rykova, V.I.; Chernakov, A.; Zabarovsky, E.; Sidorov, S.V. Decreased expression of human D-glucuronyl C5-epimerase in breast cancer (2008), Int. J. Cancer, 122, 1172-1176.
[Jia 2009] Jia, J.; Maccarana, M.; Zhang, X.; Bespalov, M.; Lindahl, U.; Li, J.P. Lack of L-iduronic acid in heparan sulfate affects interaction with growth factors and cell signaling (2009), J. Biol. Chem., 284, 15942-15950.
[Li 2010] Li, K.; Bethea, H.N.; Liu, J. Using engineered 2-O-sulfotransferase to determine the activity of heparan sulfate C5-epimerase and its mutants (2010), J. Biol. Chem., 285, 11106-11113.
[Reijmers 2010] Reijmers, R.M.; Vondenhoff, M.F.; Roozendaal, R.; Kuil, A.; Li, J.P.; Spaargaren, M.; Pals, S.T.; Mebius, R.E. Impaired lymphoid organ development in mice lacking the heparan sulfate modifying enzyme glucuronyl C5-epimerase (2010), J. Immunol., 184, 3656-3664.
[Grigorieva 2011] Grigorieva, E.; Prudnikova, T.; Domanitskaya, N.; Mostovich, L.; Pavlova, T.; Kashuba, V.; Zabarovsky, E. D-Glucuronyl C5-epimerase suppresses small-cell lung cancer cell proliferation in vitro and tumour growth in vivo (2011), Br. J. Cancer, 105, 74-82.
[Raedts 2011] Raedts, J.; Kengen, S.; Van Der Oost, J. Occurrence of L-iduronic acid and putative D-glucuronyl C5-epimerases in prokaryotes (2011), Glycoconj. J., 28, 57-66.
[Prudnikova 2013] Prudnikova, T.Y.; Soulitzis, N.; Kutsenko, O.S.; Mostovich, L.A.; Haraldson, K.; Ernberg, I.; Kashuba, V.I.; Spandidos, D.A.; Zabarovsky, E.R.; Grigorieva, E.V. Heterogeneity of D-glucuronyl C5-epimerase expression and epigenetic regulation in prostate cancer (2013), Cancer Med., 2, 654-661.
[Sheng 2012] Sheng, J.; Xu, Y.; Dulaney, S.B.; Huang, X.; Liu, J. Uncovering biphasic catalytic mode of C5-epimerase in heparan sulfate biosynthesis (2012), J. Biol. Chem., 287, 20996-21002.
[Raedts 2013] Raedts, J.; Lundgren, M.; Kengen, S.W.; Li, J.P.; van der Oost, J. A novel bacterial enzyme with D-glucuronyl C5-epimerase activity (2013), J. Biol. Chem., 288, 24332-24339.
[Dejima 2013] Dejima, K.; Takemura, M.; Nakato, E.; Peterson, J.; Hayashi, Y.; Kinoshita-Toyoda, A.; Toyoda, H.; Nakato, H. Analysis of Drosophila glucuronyl C5-epimerase: implications for developmental roles of heparan sulfate sulfation compensation and 2-O-sulfated glucuronic acid (2013), J. Biol. Chem., 288, 34384-34393.
[Zhang 2015] Zhang, J.; Suflita, M.; Li, G.; Zhong, W.; Li, L.; Dordick, J.S.; Linhardt, R.J.; Zhang, F. High cell density cultivation of recombinant Escherichia coli strains expressing 2-O-sulfotransferase and C5-epimerase for the production of bioengineered heparin (2015), Appl. Biochem. Biotechnol., 175, 2986-2995 .
[Mochizuki 2015] Mochizuki, H.; Yamagishi, K.; Suzuki, K.; Kim, Y.S.; Kimata, K. Heparosan-glucuronate 5-epimerase molecular cloning and characterization of a novel enzyme (2015), Glycobiology, 25, 735-744 .
[Qin 2015] Qin, Y.; Ke, J.; Gu, X.; Fang, J.; Wang, W.; Cong, Q.; Li, J.; Tan, J.; Brunzelle, J.S.; Zhang, C.; Jiang, Y.; Melcher, K.; Li, J.P.; Xu, H.E.; Ding, K. Structural and functional study of D-glucuronyl C5-epimerase (2015), J. Biol. Chem., 290, 4620-4630 .
[Babu 2015] Babu, P.; Victor, X.V.; Raman, K.; Kuberan, B. A rapid, nonradioactive assay for measuring heparan sulfate C-5 epimerase activity using hydrogen/deuterium exchange-mass spectrometry (2015), Methods Mol. Biol., 1229, 209-219 .
[Rosenberg 2014] Rosenberg, E.; Prudnikova, T.; Zabarovsky, E.; Kashuba, V.; Grigorieva, E. D-Glucuronyl C5-epimerase cell type specifically affects angiogenesis pathway in different prostate cancer cells (2014), Tumor Biol., 35, 3237-3245 .
[Ushakov 2017] Ushakov, V.; Tsidulko, A.; De La Bourdonnaye, G.; Kazanskaya, G.; Volkov, A.; Kiselev, R.; Kobozev, V.; Kostromskaya, D.; Gaytan, A.; Krivoshapkin, A.; Aidagulova, S.; Grigorieva, E. Heparan sulfate biosynthetic system is inhibited in human glioma due to EXT1/2 and HS6ST1/2 down-regulation (2017), Int. J. Mol. Sci., 18, 2301 .